Pathway figure: Network paradigm predicts drug synergistic effects using downstream protein–protein interactions
Paper: A network paradigm predicts drug synergistic effects using downstream protein–protein interactions. Jennifer L. Wilson, et al. CPT Pharmacometrics Syst Pharmacol. 2022 Nov;11(11):1527-1538. PMC9662203, F2

Caption: Project workflow used pathway modeling and electronic health record (EHR) analysis to assess drug–drug interactions (DDIs) predicted by network class. (a) Starting with drug‐adverse drug reaction (ADR) relationships from drug labels, we used protein–protein interaction (PPI) modeling and network classification to predict DDIs (workflow demonstrated for ADR‐associated network proteins [ARPs]). We filtered predicted DDIs using TWOSIDES for further validation. (b) The starting drug‐ADR dataset comprised 1970 drugs associated with 34 different ADRs. For the 970 drugs with targets connected to our interactome, we constructed networks and looked for downstream associations to ADRs. We used downstream ARPs to define network classes and predicted DDIs where non‐ADR drugs targeted downstream proteins. The figure depicts a hypothetical “GENE A” class based on the downstream protein, “A.” (c) We validated predicted DDIs by measuring hazard ratios between “network” and “non‐network” classes with (top row) and without (bottom row) the predicted combination drug and took the hazard ratios (HRs) to estimate the DDI effect. Hypothetical example shown to depict experimental set‐up.
